# INHBE
Organism: Homo sapiens
Protein name: Inhibin beta E chain

Receptors in cell-cell communication lists:
- ACVR2A (Activin receptor type-2A): listed by CellCall (via LIANA), CellPhoneDB (via LIANA), CellPhoneDB v5, CellTalkDB, Cellinker (via LIANA), ConnectomeDB2025, EMBRACE (via LIANA), NicheNet v1, NicheNet v2, OmniPath ligrecextra, Ramilowski 2015, iTALK; Signaling by Inhibin/Activin; ligand-receptor; inferred from the human pair; putative; stimulation; PMID 22710174, 9748228
- ACVR2B (Activin receptor type-2B): listed by CellCall (via LIANA), CellPhoneDB (via LIANA), CellPhoneDB v5, CellTalkDB, Cellinker (via LIANA), ConnectomeDB2025, LRdb, NicheNet v1, NicheNet v2, OmniPath ligrecextra; Signaling by Inhibin/Activin; ligand-receptor; inferred from the human pair; stimulation; PMID 22710174, 9748228
- ACVR1 (Activin receptor type-1): listed by ConnectomeDB2025, EMBRACE (via LIANA), NicheNet v1, NicheNet v2, OmniPath ligrecextra, Ramilowski 2015, iTALK; putative; stimulation; PMID 8006002
- ACVR1B (Activin receptor type-1B): listed by ConnectomeDB2025, EMBRACE (via LIANA), NicheNet v1, NicheNet v2, OmniPath ligrecextra, Ramilowski 2015, iTALK; inferred from the human pair; putative; stimulation; PMID 9748228
- ACVR1B+ACVR2A: listed by CellChatDB (via LIANA), CellChatDB v2, LIANA consensus, OmniPath ligrecextra; ACTIVIN signalling; secreted signaling; KEGG: hsa04360
- ACVR1B+ACVR2B: listed by CellChatDB (via LIANA), CellChatDB v2, LIANA consensus, OmniPath ligrecextra; ACTIVIN signalling; secreted signaling; KEGG: hsa04361
- ACVR1C+ACVR2A: listed by CellChatDB (via LIANA), CellChatDB v2, LIANA consensus, OmniPath ligrecextra; ACTIVIN signalling; secreted signaling; KEGG: hsa04362
- ACVR1C+ACVR2B: listed by CellChatDB (via LIANA), CellChatDB v2, LIANA consensus, OmniPath ligrecextra; ACTIVIN signalling; secreted signaling; KEGG: hsa04363
- ENG (Endoglin): listed by EMBRACE (via LIANA), OmniPath ligrecextra, Ramilowski 2015, iTALK; putative
- ACVR1C (Activin receptor type-1C): listed by ConnectomeDB2025; PMID 37523551, 38533769
- ADIPOR1 (Adiponectin receptor protein 1): listed by Qiao 2014
- AMHR2 (Anti-Muellerian hormone type-2 receptor): listed by Qiao 2014
- GDF1 (Embryonic growth/differentiation factor 1): listed by OmniPath ligrecextra; inhibition
- GDF3 (Growth/differentiation factor 3): listed by OmniPath ligrecextra; inhibition
- MED12 (Mediator of RNA polymerase II transcription subunit 12): listed by Qiao 2014
- NODAL (Nodal homolog): listed by OmniPath ligrecextra; inhibition
- PTPN14 (Tyrosine-protein phosphatase non-receptor type 14): listed by Qiao 2014
- TGFB1 (Transforming growth factor beta-1 proprotein): listed by OmniPath ligrecextra; inhibition
- TGFB2 (Transforming growth factor beta-2 proprotein): listed by OmniPath ligrecextra; inhibition
- TGFB3 (Transforming growth factor beta-3 proprotein): listed by OmniPath ligrecextra; inhibition